MNXR129878: reaction in the MetaNetX namespace

Reaction: SSKQ-N-(2,4-dinitrophenyl)ethylenediamine (MNXM162280) + 2-Aminobenzoyl-VLR (MNXM165855) = 2-Aminobenzoyl-VLRSSKQ-N-(2,4-dinitrophenyl)ethylenediamine (MNXM165856) + H2O (WATER)
Not balanced or not checked.
Compounds:
- SSKQ-N-(2,4-dinitrophenyl)ethylenediamine (MNXM162280; sabiorkM:25604)
- 2-Aminobenzoyl-VLR (MNXM165855; sabiorkM:25612)
- 2-Aminobenzoyl-VLRSSKQ-N-(2,4-dinitrophenyl)ethylenediamine (MNXM165856; sabiorkM:25640)
- H2O (WATER; mnx:WATER), H2O, charge 0, SMILES [H]O[H]
EC numbers: 3.4.21

The same reaction in each source database:
- SABIO-RK 10612: H2O + 2-Aminobenzoyl-VLRSSKQ-N-(2,4-dinitrophenyl)ethylenediamine = SSKQ-N-(2,4-dinitrophenyl)ethylenediamine + 2-Aminobenzoyl-VLR
